AS2_FAMILY
Arabidopsis thaliana, PlantGSEA

AS2 family

Collection: other

Genes (42):
- LBD35 (LOB domain-containing protein 35)
- LBD26 (LOB domain-containing protein 26)
- LBD5 (LOB domain-containing protein 5)
- LBD8 (LOB domain-containing protein 8)
- LBD23 (LOB domain-containing protein 23)
- LBD41 (LOB domain-containing protein 41)
- LBD18 (LOB domain-containing protein 18)
- LBD4 (LOB domain-containing protein 4)
- LBD24 (LOB domain-containing protein 24)
- JLO (Lateral organ boundaries (LOB) domain family protein)
- LBD7 (LOB domain-containing protein 7)
- AS2 (Lateral organ boundaries (LOB) domain family protein)
- LBD11 (LOB domain-containing protein 11)
- LBD29 (lateral organ boundaries-domain 29)
- LBD42 (LOB domain-containing protein 42)
- ASL1 (ASYMMETRIC LEAVES 2-like 1)
- LBD28 (LOB domain-containing protein 28)
- ASL9 (ASYMMETRIC LEAVES 2-like 9)
- ASL15 (Lateral organ boundaries (LOB) domain family protein)
- LBD27 (LOB domain-containing protein 27)
- LOB (Lateral organ boundaries (LOB) domain family protein)
- LBD9 (LOB domain-containing protein 9)
- LBD1 (LOB domain-containing protein 1)
- LBD37 (LOB domain-containing protein 37)
- LBD10 (LOB domain-containing protein 10)
- LBD33 (LOB domain-containing protein 33)
- LBD2 (LOB domain-containing protein 2)
- LBD21 (LOB domain-containing protein 21)
- LBD14 (LOB domain-containing protein 14)
- LBD32 (LOB domain-containing protein 32)
- LBD20 (LOB domain-containing protein 20)
- LBD16 (lateral organ boundaries-domain 16)
- LBD25 (LOB domain-containing protein 25)
- LBD38 (LOB domain-containing protein 38)
- LBD40 (LOB domain-containing protein 40)
- LBD15 (LOB domain-containing protein 15)
- LBD22 (LOB domain-containing protein 22)
- LBD39 (LOB domain-containing protein 39)
- LBD31 (LOB domain-containing protein 31)
- ASL5 (Lateral organ boundaries (LOB) domain family protein)
- LBD19 (LOB domain-containing protein 19)
- LBD13 (LOB domain-containing protein 13)
